MNXR106514: 2,2'-iminodipropanoate:NAD+ oxidoreductase (L-alanine-forming)

Reaction: NADH (MNXM10) + L-alanine (MNXM1105732) + H(+) (MNXM1) + pyruvate (MNXM23) = alanopine (MNXM4264) + NAD(+) (MNXM8) + H2O (WATER)
Mass and charge balanced.
EC numbers: 1.5.1.17 (alanopine dehydrogenase)

The same reaction in each source database:
- KEGG R00398 (2,2'-iminodipropanoate:NAD+ oxidoreductase (L-alanine-forming)): Alanopine + NAD+ + H2O <=> L-Alanine + Pyruvate + NADH + H+
- MetaCyc ALANOPINE-DEHYDROGENASE-RXN: alanopine + H2O + NAD+ <= pyruvate + L-alanine + NADH + H+
- Rhea 17589: 2,2'-iminodipropanoate + NAD(+) + H2O = L-alanine + pyruvate + NADH + H(+)
- ModelSEED rxn00280 (2,2'-iminodipropanoate:NAD+ oxidoreductase (L-alanine-forming); ADH; ALPDH; R00398; alanopine dehydrogenase; alanopine: NAD oxidoreductase; alanopine:NAD oxidoreductase; alanopine[meso-N-(1-carboxyethyl)-alanine]dehydrogenase; meso-N-(1-carboxyethyl)-alanine:NAD+ oxidoreductase): H2O + NAD + Alanopine = NADH + Pyruvate + L-Alanine + H+
